Regulon: IdnR regulon
Organism: Rhizobium leguminosarum bv. viciae 3841
Source: RegPrecise 3
Regulator type: Transcription factor
Regulation mode: repressor
Size: 10 genes in 5 operons
Method: comparative genomics reconstruction; positions are relative to the first gene's start codon
Biological process: Idonate utilization
Effector: L-idonate
Regulator family: LacI
Regulator locus tag: pRL100388
Regulog: IdnR - Rhizobiales

Regulated operons:
- gnl. Sites: TAAAGTTATCGCTATCATCG at -177 (score 4.9); AGATGATATCGATAACAATT at -41 (score 6.1). Genes: gnl (pRL100387): Gluconolactonase (EC 3.1.1.17).
- COG1063-idnD. Site: ATATGTTATCGATAACATAA at -68 (score 6.8). Genes: COG1063 (pRL100390): Threonine dehydrogenase and related Zn-dependent dehydrogenases; idnD (pRL100389): L-idonate 5-dehydrogenase (EC 1.1.1.264).
- pRL100394-pRL100395-pRL100396. Site: AAATGTTATCGATAACATAC at -55 (score 6.8). Genes: pRL100394: Sugar ABC transporter, ATP-binding protein; pRL100395: Sugar ABC transporter, inner membrane protein; pRL100396: Sugar ABC transporter, substrate-binding protein.
- idnO-idnK-gnd. Site: TTATGTTATCGATAACATAT at -104 (score 6.8). Genes: idnO (pRL100391): Gluconate 5-dehydrogenase (EC 1.1.1.69); idnK (pRL100392): Gluconokinase (EC 2.7.1.12); gnd (pRL100393): 6-phosphogluconate dehydrogenase EC=1.1.1.44.
- idnR. Sites: AATTGTTATCGATATCATCT at -268 (score 6.1); CGATGATAGCGATAACTTTA at -132 (score 4.9). Genes: idnR (pRL100388): Predicted transcriptional regulator of L-idonate utilization, LacI family.
